Subunit: BRD4
Organism: Homo sapiens

Complexes listed under this subunit:
- BRD4, ATRX [PDB; PDB:6g0o]
- BRD4, ILF3 [PDB; PDB:7rjq]
- BRD4, TOP2A [PDB; PDB:5nne]
- BRD4, BAZ1B [PDB; PDB:5nnf]
- BRD4, SRPK1 [PDB; PDB:5nng]
- BRD4, JMJD6 [PDB; PDB:6bnh]
- BRD4, GATA1 [PDB; PDB:6g0q]
- FOXO3, BRD4 [PDB; PDB:6mnl]
- BRD4, SHMT1 [PDB; PDB:7rjp]
- BRD4, TWIST1 [PDB; PDB:2mjv]
- BRD4, HNRNPK [PDB; PDB:7rjo]
- BRD4, BCLAF1 [PDB; PDB:7rjr]
- BRD4 x2, SIRT7 [PDB; PDB:6g0s]
- BRD4 x2, CRBN x2 [PDB; PDB:8rq9]
- BRD4, NSD3 [PDB; PDB:2nd1, PDB:2ncz]
- BRD4, E2F1 [PDB; PDB:6uls, PDB:6g0p]
- BRD4 x4, GID4 x4 [PDB; PDB:8x7g, PDB:8x7h]
- BRD4 x2, RELA x2 [PDB; PDB:2lsp, PDB:4kv1, PDB:4kv4]
- BRD4-P-TEFb complex: CCNT1, BRD4, CDK9 [CORUM, Compleat; PMID 16109377, 16109376]
- P-TEFb-BRD4-TRAP220 complex: CCNT1, BRD4, CDK9, MED1 [CORUM, Compleat; PMID 16109377]
- BRD4 x2 [PDB; PDB:5jwm, PDB:8zm8, PDB:8wy7, PDB:6viz, PDB:6u74, PDB:6q3y, PDB:6ckr, PDB:7fh2]